Transport Outer Membrane Porin in Shigella boydii Sb227
Subsystem of iSBO_1134, a genome-scale metabolic model of Shigella boydii Sb227. It holds 18 reactions and 4 genes.

1. 3 Phospho D glycerate transport via diffusion extracellular to periplasm
   3-Phospho-D-glycerate [extracellular space] <-> 3-Phospho-D-glycerate [periplasm]
   Genes: phoE [SBO_0247] or SBO_1689 or ompC [SBO_2092]

2. Oxaloacetate transport via diffusion extracellular to periplasm, EC 5.3.2.2
   Oxaloacetate [extracellular space] <-> Oxaloacetate [periplasm]
   Genes: SBO_1689 or phoE [SBO_0247] or ompC [SBO_2092]

3. Tetrathionate transport via diffusion extracellular to periplasm
   Tetrathionate [extracellular space] <-> Tetrathionate [periplasm]
   Genes: phoE [SBO_0247] or SBO_1689 or ompC [SBO_2092]

4. Salmochelin SX via diffusion extracellular to periplasm
   Salmochelin-SX [extracellular space] <-> Salmochelin-SX [periplasm]
   Genes: phoE [SBO_0247] or SBO_1689 or ompC [SBO_2092]

5. Citrate transport via diffusion extracellular to periplasm
   Isocitrate [extracellular space] <-> Isocitrate [periplasm]
   Genes: phoE [SBO_0247] or SBO_1689 or ompC [SBO_2092]

6. Cisaconitat transport via diffusion extracellular to periplasm
   Cis-Aconitate [extracellular space] <-> Cis-Aconitate [periplasm]
   Genes: phoE [SBO_0247] or SBO_1689 or ompC [SBO_2092]

7. L cystine transport via diffusion extracellular to periplasm
   L Cystine [extracellular space] <-> L Cystine [periplasm]
   Genes: phoE [SBO_0247] or SBO_1689 or ompC [SBO_2092]

8. Cellobiose transport transport via diffusion extracellular to periplasm
   Cellobiose [extracellular space] <-> Cellobiose [periplasm]
   Genes: phoE [SBO_0247] or ompF [SBO_2220] or SBO_1689 or ompC [SBO_2092]

9. Raffinose transport transport via diffusion extracellular to periplasm
   Raffinose [extracellular space] <-> Raffinose [periplasm]
   Genes: phoE [SBO_0247] or ompF [SBO_2220] or SBO_1689 or ompC [SBO_2092]

10. 3 hydroxyphenylacetic acid transport via diffusion extracellular to periplasm
   3 Hydroxyphenylacetic acid [extracellular space] <-> 3 Hydroxyphenylacetic acid [periplasm]
   Genes: phoE [SBO_0247] or ompF [SBO_2220] or SBO_1689 or ompC [SBO_2092]

11. Aminoimidazole riboside transport via diffusion extracellular to periplasm
   Aminoimidazole-riboside [extracellular space] <-> Aminoimidazole-riboside [periplasm]
   Genes: phoE [SBO_0247] or SBO_1689 or ompC [SBO_2092]

12. D Galactosamine transport transport via diffusion extracellular to periplasm
   D Galactosamine [extracellular space] <-> D Galactosamine [periplasm]
   Genes: phoE [SBO_0247] or ompF [SBO_2220] or SBO_1689 or ompC [SBO_2092]

13. Salicin transport transport via diffusion extracellular to periplasm
   Salicin [extracellular space] <-> Salicin [periplasm]
   Genes: phoE [SBO_0247] or ompF [SBO_2220] or SBO_1689 or ompC [SBO_2092]

14. Deoxyribose transport via diffusion extracellular to periplasm
   Deoxyribose [extracellular space] <-> Deoxyribose [periplasm]
   Genes: phoE [SBO_0247] or SBO_1689 or ompC [SBO_2092]

15. D Tagatose transport via diffusion extracellular to periplasm
   D-Tagatose [extracellular space] <-> D-Tagatose [periplasm]
   Genes: phoE [SBO_0247] or SBO_1689 or ompC [SBO_2092]

16. AEP transport via diffusion extracellular to periplasm
   2-Aminoethylphosphonate [extracellular space] <-> 2-Aminoethylphosphonate [periplasm]
   Genes: phoE [SBO_0247] or SBO_1689 or ompC [SBO_2092]

17. D Glycerate 2 phosphate transport via diffusion extracellular to periplasm
   D-Glycerate 2-phosphate [extracellular space] <-> D-Glycerate 2-phosphate [periplasm]
   Genes: phoE [SBO_0247] or SBO_1689 or ompC [SBO_2092]

18. Formamide transport via diffusion extracellular to periplasm
   Formamide [extracellular space] <-> Formamide [periplasm]
   Genes: phoE [SBO_0247] or SBO_1689 or ompC [SBO_2092]